# yeeF to yezG operon

Organism: Bacillus subtilis 168
Source: SubtiWiki

Genes in order:
1. yeeF (BSU_06812): LXG toxin, non-specific metal-dependent DNase
2. yezG (BSU_06811): antitoxin
